RNF128
Organism: Homo sapiens
Modification: polyubiquitination
Protein name: E3 ubiquitin-protein ligase RNF128

Substrates and sites (the sources may list a subunit or partner of the modifying enzyme):
- CD83: Lys177 [SIGNOR; PMID 19542455]; Lys192 [SIGNOR; PMID 19542455]